Type: synthetic organic

Targets:
- AKT serine/threonine kinase 1 [AKT1] (allosteric modulator, negative; pIC50 7.2; human; PMID 15664853)
- AKT serine/threonine kinase 2 [AKT2] (allosteric modulator, negative; pIC50 6.7; human; PMID 15664853)
- AKT serine/threonine kinase 3 [AKT3] (allosteric modulator, negative; pIC50 5.7; human; PMID 15664853)

Ligand: Akt inhibitor VIII